Candidate Homo sapiens genes, from OCR of the figure and alias matching: PDK1, RICTOR, AKT1, MAPKAP1, MTOR, AKT3, MLST8, IGF1, AKT2

Caption: The mTORC2-mediated Akt HM site phosphorylation directs the active Akt for Lys-48 polyubiquitination and proteasomal degradation. Newly synthesized Akt is phosphorylated by mTORC2 at Thr-450 in the TM, which constitutes the total Akt pool. In response to growth factor stimulation (IGF-1), Akt translocates to the plasma membrane where it is activated by phosphorylation at the A-loop (Thr-308) and hydrophobic motif (Ser-473) by PDK1 and mTORC2, respectively. Akt is subsequently inactivated by phosphatases or is targeted for polyubiquitination and degradation via the proteasomal pathway.
Paper: mTOR Complex 2 Targets Akt for Proteasomal Degradation via Phosphorylation at the Hydrophobic Motif. You-Tong Wu, et al. J Biol Chem. 2011 Apr 22;286(16):14190-14198. PMC3077620, F5
Pathway figure: The mTORC2-mediated Akt HM site phosphorylation directs the active Akt for Lys-48 polyubiquitination and proteasomal degradation
